Reaction: Lecithin (MNXM1107699) + 3beta-Hydroxysterol (MNXM729150) = 2-Lysolecithin (MNXM1108000) + Steryl ester (MNXM738602)
Not balanced or not checked.
Compounds:
- Lecithin (MNXM1107699; seedM:cpd11624), C10H18NO8P*2, charge 0, SMILES [*]C(=O)OCC(COP(=O)([O-])OCC[N+](C)(C)C)OC([*])=O
- 3beta-Hydroxysterol (MNXM729150; seedM:cpd01808), C17H28O, charge 0, SMILES O[C@H]1CCC2C(CCC3C4CCCC4CCC23)C1
- 2-Lysolecithin (MNXM1108000; seedM:cpd02601), C9H19NO7P*, charge 0, SMILES [*]C(=O)OCC(O)COP(=O)([O-])OCC[N+](C)(C)C
- Steryl ester (MNXM738602; seedM:cpd11979), C18H27O2*, charge 0, SMILES [*]C(=O)OC1CCC2C(CCC3C4CCCC4CCC23)C1

The same reaction in each source database:
- ModelSEED: Sterol + Lecithin = 2-Lysolecithin + Steryl ester
- ModelSEED: 3beta-Hydroxysterol + Lecithin = 2-Lysolecithin + Steryl ester

Names: Phosphatidylcholine:sterol O-acyltransferase; R02114; phosphatidylcholine--sterol O-acyltransferase
EC numbers: 2.3.1.43 (phosphatidylcholine--sterol O-acyltransferase)
Source identifiers: ModelSEED rxn06098, ModelSEED rxn15302
MetaNetX MNXR147520
